Automatic matches of the figure's words to Homo sapiens gene names (unchecked): ATG5, SIRT3, SIRT1

Caption: Inhibitory signaling events against AngII/AT1R-mediated senescence in VSMC. Various inhibitors that attenuate senescence via antagonizing oxidative stress have been reported. PGC-1α deficiency promotes vascular senescence with increased ROS and results in reduced expression of Sirt1 []. PGC-1α also maintains autophagy and a component of autophagy, autophagy related 5 (ATG5) to counter-regulate senescence []. Nrf2 plays a key role in protection of cellular senescence via PKA/CREB pathway []. Soluble Klotho, an antiaging hormone, attenuates AngII-induced VSMC senescence through Nrf2 induction and ROS attenuation []. Mitochondrial Sirt3 also protects against mtROS [,]. In addition, reduction in NAD+ exaggerates AngII-induced vascular senescence [,].
Paper: Targeting Molecular Mechanism of Vascular Smooth Muscle Senescence Induced by Angiotensin II, A Potential Therapy via Senolytics and Senomorphics. Keisuke Okuno, et al. Int J Mol Sci. 2020 Sep;21(18):6579. PMC7555774, F3
Pathway figure: Inhibitory signaling events against AngII/AT1R-mediated senescence in VSMC
